Pathway figure: Schematic diagram of the acetate kinase (AckA)-phosphotransacetylase (Pta) pathway that interconverts acetyl-CoA and acetate
Paper: The Intracellular Concentration of Acetyl Phosphate in Escherichia coli Is Sufficient for Direct Phosphorylation of Two-Component Response Regulators . Adam H. Klein, et al. J Bacteriol. 2007 Aug;189(15):5574-5581. PMC1951799, F1

Caption: Schematic diagram of the acetate kinase (AckA)-phosphotransacetylase (Pta) pathway that interconverts acetyl-CoA and acetate. PDHC, pyruvate dehydrogenase complex. (Inset) Molecular formula of acetyl-P.
